EC 2.6.1.89: dTDP-3-amino-3,6-dideoxy-alpha-D-glucopyranose transaminase (BRENDA)
Reaction: dTDP-3-amino-3,6-dideoxy-alpha-D-glucopyranose + 2-oxoglutarate = dTDP-3-dehydro-6-deoxy-alpha-D-glucopyranose + L-glutamate
Class: Transferases > Transferring nitrogenous groups > Transaminases
Synonyms: TDP-3-dehydro-6-deoxy-D-glucose 3-aminotransferase, TDP-3-keto-6-deoxy-D-glucose 3-aminotransferase, TylB
KEGG pathways: Biosynthesis of secondary metabolites; Polyketide sugar unit biosynthesis
MetaCyc pathways: dTDP-3-acetamido-3,6-dideoxy-alpha-D-glucose biosynthesis; dTDP-alpha-D-mycaminose biosynthesis

Melançon, C.E. 3rd.; Hong, L.; White, J.A.; Liu, Y.N.; Liu, H.W. Characterization of TDP-4-keto-6-deoxy-D-glucose-3,4-ketoisomerase from the D-mycaminose biosynthetic pathway of Streptomyces fradiae: in vitro activity and substrate specificity studies (2007), Biochemistry, 46, 577-590.
Organisms: Streptomyces fradiae
Natural substrates and products: dTDP-3-amino-3,6-dideoxy-alpha-D-glucopyranose + 2-oxoglutarate <=> dTDP-3-dehydro-6-deoxy-alpha-D-glucopyranose + L-glutamate (the enzyme is involved in biosynthesis of D-mycaminose)
Substrates and products: CDP-3-dehydro-6-deoxy-alpha-D-glucose + L-glutamate -> CDP-3-amino-3,6-dideoxy-alpha-D-glucose + 2-oxoglutarate; dTDP-3-dehydro-2,6-dideoxy-alpha-D-glucose + L-glutamate -> TDP-3-amino-2,3,6-trideoxy-alpha-D-glucose + 2-oxoglutarate; dTDP-3-dehydro-6-deoxy-alpha-D-glucopyranose + L-glutamate <=> dTDP-3-amino-3,6-dideoxy-alpha-D-glucopyranose + 2-oxoglutarate (product: no formation of TDP-4-oxo-6-deoxy-alpha-D-glucose); no activity with TDP-4-keto-6-deoxy-D-glucose
Cofactors: pyridoxal 5'-phosphate (a pyridoxal-phosphate protein)
pH optimum: 7.5 (assay)
Temperature optimum: 25 °C (assay at)
Cloning: expression in Escherichia coli
Names used: TDP-3-dehydro-6-deoxy-D-glucose 3-aminotransferase; TDP-3-keto-6-deoxy-D-glucose 3-aminotransferase; TylB